# endodeoxyribonuclease RalR
KEGG ortholog K19779
Symbol: ralR
EC: 3.1.-.-

Genes in model organisms
Escherichia coli K-12 MG1655: ralR
